# gliotoxin/aspirochlorine biosynthesis gamma-glutamylcyclotransferase
KEGG ortholog K22120
Symbol: GLIK, ACLK
EC: 4.3.2.-

Functional classification
- KEGG Orthology (KO) > Not Included in Pathway or Brite > Unclassified: metabolism > Enzymes with EC numbers

References
- Gardiner DM and Howlett BJ. Bioinformatic and expression analysis of the putative gliotoxin biosynthetic gene cluster of Aspergillus fumigatus. FEMS Microbiol Lett 248:241-8 (2005) PMID:15979823
- Scharf DH et al. Epidithiodiketopiperazine biosynthesis: a four-enzyme cascade converts glutathione conjugates into transannular disulfide bridges. Angew Chem Int Ed Engl 52:11092-5 (2013) PMID:24039048
